Pathway: isopentenyl diphosphate biosynthesis via DXP pathway
Organism: Campylobacter hominis (strain ATCC BAA-381 / DSM 21671 / CCUG 45161 / LMG 19568 / NCTC 13146 / CH001A)

Class: Isoprenoid biosynthesis

Sub-pathway: isopentenyl diphosphate from 1-deoxy-D-xylulose 5-phosphate
Step 1 of 6: 1-deoxy-D-xylulose 5-phosphate reductoisomerase, gene dxr (CHAB381_0121), UniProt A7HZP3, EC 1.1.1.267
  1-deoxy-D-xylulose 5-phosphate + NADPH + H(+) => 2-C-methyl-D-erythritol 4-phosphate + NADP(+) [RHEA:13717]
  Cofactors: Mg(2+), Mn(2+)
  Function: Catalyzes the NADPH-dependent rearrangement and reduction of 1-deoxy-D-xylulose-5-phosphate (DXP) to 2-C-methyl-D-erythritol 4-phosphate (MEP).
  Evidence for the pathway: by sequence model
Step 2 of 6: Bifunctional enzyme IspD/IspF, gene ispDF (CHAB381_0932), UniProt A7I1V2, EC 2.7.7.60, 4.6.1.12
  2-C-methyl-D-erythritol 4-phosphate + CTP + H(+) = 4-CDP-2-C-methyl-D-erythritol + diphosphate [RHEA:13429]
  4-CDP-2-C-methyl-D-erythritol 2-phosphate = 2-C-methyl-D-erythritol 2,4-cyclic diphosphate + CMP [RHEA:23864]
  Cofactors: a divalent metal cation
  Evidence for the pathway: by sequence model
Step 4 of 6: Bifunctional enzyme IspD/IspF, gene ispDF (CHAB381_0932), UniProt A7I1V2, EC 2.7.7.60, 4.6.1.12
  2-C-methyl-D-erythritol 4-phosphate + CTP + H(+) = 4-CDP-2-C-methyl-D-erythritol + diphosphate [RHEA:13429]
  4-CDP-2-C-methyl-D-erythritol 2-phosphate = 2-C-methyl-D-erythritol 2,4-cyclic diphosphate + CMP [RHEA:23864]
  Cofactors: a divalent metal cation
  Function: Bifunctional enzyme that catalyzes the formation of 4-diphosphocytidyl-2-C-methyl-D-erythritol from CTP and 2-C-methyl-D-erythritol 4-phosphate (MEP) (IspD), and catalyzes the conversion of 4-diphosphocytidyl-2-C-methyl-D-erythritol 2-phosphate (CDP-ME2P) to 2-C-methyl-D-erythritol 2,4-cyclodiphosphate (ME-CPP) with a corresponding release of cytidine 5-monophosphate (CMP) (IspF).
  Evidence for the pathway: by sequence model
Step 6 of 6: 4-hydroxy-3-methylbut-2-enyl diphosphate reductase, gene ispH (CHAB381_0483), UniProt A7I0N0, EC 1.17.7.4
  isopentenyl diphosphate + 2 oxidized [2Fe-2S]-[ferredoxin] + H2O = (2E)-4-hydroxy-3-methylbut-2-enyl diphosphate + 2 reduced [2Fe-2S]-[ferredoxin] + 2 H(+) [RHEA:24488]
  dimethylallyl diphosphate + 2 oxidized [2Fe-2S]-[ferredoxin] + H2O = (2E)-4-hydroxy-3-methylbut-2-enyl diphosphate + 2 reduced [2Fe-2S]-[ferredoxin] + 2 H(+) [RHEA:24825]
  Cofactors: [4Fe-4S] cluster
  Evidence for the pathway: by sequence model
